Relations of Homo sapiens ZSCAN21 in Comparative Toxicogenomics Database, through Pathway Commons
Pathway Commons computed the links between genes from records about chemicals. Many just mean that two genes share a chemical or a treatment in the cited papers.

ZSCAN21 has its expression controlled by INS [PMID 28628672].
ZSCAN21 is affected by 2,3,7,8-tetrachlorodibenzodioxine [PMID 29704546]; 3-isobutyl-1-methyl-7H-xanthine [PMID 28628672]; CH-223191 [PMID 29704546]; N(alpha)-methyl-L-tryptophan [PMID 31054353]; acrylamide [PMID 32763439]; benzo[a]pyrene [PMID 27901495]; bisphenol A [PMID 28628672]; copper(II) sulfate [PMID 19549813]; dexamethasone [PMID 28628672]; ethyl methanesulfonate [PMID 23649840]; formaldehyde [PMID 23649840]; indometacin [PMID 28628672]; leflunomide [PMID 28988120]; methyl methanesulfonate [PMID 23649840]; perfluorohexanesulfonic acid [PMID 25812627, 37995155]; perfluorononanoic acid [PMID 25812627]; perfluorooctane-1-sulfonic acid [PMID 25812627]; perfluorooctanoic acid [PMID 25812627]; quercetin [PMID 21632981]; trichostatin A [PMID 28542535]; valproic acid [PMID 25979313].